One subsystem of iCW773R, a genome-scale metabolic model of Corynebacterium glutamicum ATCC 13032: 19 reactions and 20 genes.
The model file names no subsystems; reactions are grouped by the subsystem or pathway that their identifiers have in BiGG, VMH, KEGG or MetaCyc, so a group may be only a fragment of its pathway.

- D-Erythrose 4-phosphate + H2O + Phosphoenolpyruvate => 2-Dehydro-3-deoxy-D-arabino-heptonate 7-phosphate + Phosphate in the cytosol. 3-deoxy-D-arabino-heptulosonate 7-phosphate synthetase (EC 2.5.1.54), encoded by CGL_RS04960 [Cgl0990] and CGL_RS10815 [Cgl2178].
- 2-Dehydro-3-deoxy-D-arabino-heptonate 7-phosphate => 3-Dehydroquinate + Phosphate in the cytosol. 3-dehydroquinate synthase (EC 4.2.3.4), encoded by aroB [Cgl1621].
- 3-Dehydroquinate => 3-Dehydroshikimate + H2O in the cytosol. 3-dehydroquinate dehydratase, irreversible (EC 4.2.1.10), encoded by aroQ [Cgl0423].
- 3-Dehydroshikimate + H+ + NADPH <=> NADP+ + Shikimate in the cytosol. shikimate dehydrogenase (EC 1.1.1.25), encoded by CGL_RS05650 [Cgl1132] or CGL_RS08145 [Cgl1629].
- ATP + Shikimate => ADP + H+ + Shikimate 5-phosphate in the cytosol. shikimate kinase (EC 2.7.1.71), encoded by Cgl1622.
- Phosphoenolpyruvate + Shikimate 5-phosphate <=> 5-O-(1-Carboxyvinyl)-3-phosphoshikimate + Phosphate in the cytosol. 3-phosphoshikimate 1-carboxyvinyltransferase (EC 2.5.1.19), encoded by aroA [Cgl0764].
- 5-O-(1-Carboxyvinyl)-3-phosphoshikimate => chorismate + Phosphate in the cytosol. chorismate synthase (EC 4.2.3.5), encoded by Cgl1623.
- chorismate + L-Glutamine => Anthranilate + L-Glutamate + H+ + Pyruvate in the cytosol. anthranilate synthase (EC 4.1.3.27), encoded by CGL_RS15095 [Cgl3029] and CGL_RS15100 [Cgl3031].
- Anthranilate + 5-Phospho-alpha-D-ribose 1-diphosphate => Diphosphate + N-(5-Phospho-D-ribosyl)anthranilate in the cytosol. anthranilate phosphoribosyltransferase (EC 2.4.2.18), encoded by trpD [Cgl3032].
- N-(5-Phospho-D-ribosyl)anthranilate => 1-(2-Carboxyphenylamino)-1-deoxy-D-ribulose 5-phosphate in the cytosol. phosphoribosylanthranilate isomerase (irreversible) (EC 4.1.1.48), encoded by trpCF [Cgl3033].
- 1-(2-Carboxyphenylamino)-1-deoxy-D-ribulose 5-phosphate + H+ => C'-(3-Indolyl)-glycerol 3-phosphate + CO2 + H2O in the cytosol. indole-3-glycerol-phosphate synthase (EC 4.1.1.48), encoded by trpCF [Cgl3033].
- C'-(3-Indolyl)-glycerol 3-phosphate + L-Serine => Glyceraldehyde 3-phosphate + H2O + L-Tryptophan in the cytosol. tryptophan synthase (indoleglycerol phosphate) (EC 4.2.1.20), encoded by trpB [Cgl3034] and trpA [Cgl3035].
- C'-(3-Indolyl)-glycerol 3-phosphate => Glyceraldehyde 3-phosphate + Indole in the cytosol. tryptophan synthase (indoleglycerol phosphate) (EC 4.2.1.20), encoded by trpB [Cgl3034] and trpA [Cgl3035].
- Indole + L-Serine => H2O + L-Tryptophan in the cytosol. tryptophan synthase (indole) (EC 4.2.1.20), encoded by trpB [Cgl3034] and trpA [Cgl3035].
- L-Glutamate + Phenylpyruvate <=> 2-Oxoglutarate + L-Phenylalanine in the cytosol. phenylalanine transaminase (EC 2.6.1.9), encoded by hisC [Cgl0218] or CGL_RS10425 [Cgl2101].
- 3-(4-Hydroxyphenyl)pyruvate + L-Glutamate <=> 2-Oxoglutarate + L-Tyrosine in the cytosol. tyrosine transaminase (EC 2.6.1.9), encoded by hisC [Cgl0218] or CGL_RS10425 [Cgl2101].
- chorismate => Prephenate in the cytosol. chorismate mutase (EC 5.4.99.5), encoded by Cgl0853.
- NAD+ + Prephenate => 3-(4-Hydroxyphenyl)pyruvate + CO2 + NADH in the cytosol. prephenate dehydrogenase (EC 1.3.1.12), encoded by CGL_RS01195 [Cgl0226].
- H+ + Prephenate => CO2 + H2O + Phenylpyruvate in the cytosol. prephenate dehydratase (EC 4.2.1.51), encoded by pheA [Cgl2899].

Genes: trpD, CGL_RS15095, CGL_RS15100, Cgl0853, Cgl1623, CGL_RS04960, CGL_RS10815, aroB, aroQ, trpCF, hisC, CGL_RS10425, CGL_RS01195, pheA, aroA, CGL_RS05650, CGL_RS08145, Cgl1622, trpB, trpA

Subsystem: Tyrosine, Tryptophan, and Phenylalanine Metabolism